One subsystem of iCW773R, a genome-scale metabolic model of Corynebacterium glutamicum ATCC 13032: 7 reactions and 7 genes.
The model file names no subsystems; reactions are grouped by the subsystem or pathway that their identifiers have in BiGG, VMH, KEGG or MetaCyc, so a group may be only a fragment of its pathway.

1. glycerate kinase, EC 2.7.1.31
   ATP + (R)-Glycerate => D-Glycerate 2-phosphate + ADP + H+  (cytosol)
   Genes: Cgl2082

2. phosphoglycerate dehydrogenase, EC 1.1.1.95
   3-Phospho-D-glycerate + NAD+ => 3-Phosphohydroxypyruvate + H+ + NADH  (cytosol)
   Genes: serA [Cgl1284]

3. phosphoserine transaminase, EC 2.6.1.52
   3-Phosphohydroxypyruvate + L-Glutamate => 2-Oxoglutarate + O-Phospho-L-serine  (cytosol)
   Genes: serC [Cgl0828]

4. phosphoserine phosphatase (L-serine), EC 3.1.3.3
   H2O + O-Phospho-L-serine => Phosphate + L-Serine  (cytosol)
   Genes: Cgl2522

5. glycine hydroxymethyltransferase, reversible, EC 2.1.2.1
   L-Serine + 5,6,7,8-Tetrahydrofolate <=> Glycine + H2O + 5,10-Methylenetetrahydrofolate  (cytosol)
   Genes: glyA [Cgl0996]

6. L-serine deaminase, EC 4.3.1.17
   L-Serine => Ammonium + Pyruvate  (cytosol)
   Genes: CGL_RS08220 [Cgl1645]

7. sarcosine oxidase, EC 1.5.3.1
   H2O + O2 + Sarcosine => Formaldehyde + Glycine + Hydrogen peroxide  (cytosol)
   Genes: Cgl1581

Genes: glyA, Cgl2082, serA, serC, Cgl2522, Cgl1581, CGL_RS08220

Subsystem: Glycine and Serine Metabolism